Reaction: NAD+ + 20alpha-Hydroxy-5alpha-pregnan-3-one <-> NADH + H+ + 5alpha-Pregnane-3,20-dione (SABIO-RK)

Rattus norvegicus: 3(or 17)beta-hydroxysteroid dehydrogenase (EC 1.1.1.51), Akr1c12 (Q2MHD9). Source: Molecular cloning of a novel type of rat cytoplasmic 17beta-hydroxysteroid dehydrogenase distinct from the type 5 isozyme (PMID 16788056).
  20alpha-Hydroxy-5alpha-pregnan-3-one + NAD+ => NADH + 5alpha-Pregnane-3,20-dione + H+; tissue liver; rate law Michaelis-Menten; recombinant; pH 7.4, 25 °C; Km(20alpha-Hydroxy-5alpha-pregnan-3-one) 5.1e-06 M, kcat 0.04 s^-1, kcat/Km(20alpha-Hydroxy-5alpha-pregnan-3-one) 7833 M^-1 s^-1, concentration(NAD+) 0.001 M